E3 modulate breast cancer cell invasion and metastasis
WW-Domain Containing Protein Roles in Breast Tumorigenesis. Abrar Jamous, et al. Front Oncol. 2018;8:580. PMC6300493, Figure 7

E3 modulate breast cancer cell invasion and metastasis. EGF induces the activity of ERK signaling pathway that increases SMURF1 pro-invasive activities. SMURF1 is also stabilized by USP9X. SMURF2 has both pro- and anti- invasive and metastatic functions. By inhibiting SMURF1, SMURF2 inhibits cell invasion and metastasis. On the other hand SMURF2 was shown to induce cell invasion and metastasis. WWP1 reduces bone metastasis by inhibiting CXCR4. ITCH induction by TGF-β or other unknown mechanisms promotes cell invasion and metastasis by sending RASSF1 and LATS1 (Hippo pathway activators) for proteosomal degradation.

Automatic matches of the figure's words to Homo sapiens gene names (unchecked): EGF, EGFR, USP9X, SMURF1, WWP1, CXCR4, ITCH, SMURF2
